# CATSPER2+CATSPERD
Organism: Homo sapiens
Identifier: complex of Q86XM0_Q96P56

Regulation collected from pathway and interaction resources:
Signalling regulators without a cited paper, each acts on CATSPER2+CATSPERD: HSD3B1 [CellChatDB, CellPhoneDB]

Intercellular roles and location: cell surface ligand, receptor, transmembrane